Type: peptide

Targets:
- Kv1.1 [Kcna1] (channel blocker; pIC50 10.5; rat; PMID 9446567)
- Kv1.2 [Kcna2] (channel blocker; pKd 12.6-13.0; rat; PMID 9446567)
- Kv1.6 [Kcna6] (channel blocker; pKd 11.0; rat; PMID 9446567)

Ligand: hongotoxin-1